Curated chemical-gene interactions, Comparative Toxicogenomics Database
Organism: Homo sapiens

Interactions in context:
- CYP1A1 protein results in increased chemical synthesis of the compound (PMID 29626627)
- CYP1A2 protein results in increased chemical synthesis of the compound (PMID 29626627)
- CYP1B1 protein results in increased chemical synthesis of the compound (PMID 29626627)

Effects on cell and tissue processes:
- [acacetin results in decreased oxidative demethylation] which results in decreased chemical synthesis of the compound, in Mammary Glands, Human, Cell Line, Tumor (PMID 29626627)

Compound: 4'-hydroxytetramethoxyflavone (MeSH C559192)
